Relations of Homo sapiens xanthurenate in HumanCyc, through Pathway Commons
These relations were computed from reaction records, so a cited paper may support only one of the underlying steps.

xanthurenate is produced from 2-oxoglutarate(2-) [PMID 8908429, 10559215]; 3-hydroxy-L-kynurenine zwitterion.